# Oligoglycosylglucosylceramide
KEGG compound C03956

Reactions:
Oligoglycosylglucosylceramide + H2O <=> Oligoglycosylglucose + N-Acylsphingosine (R04118, EC 3.2.1.123)
